Preterm birth results in alterations in gluconeogenic gene expression and hepatic insulin signaling impairments
Hepatic Insulin Resistance and Altered Gluconeogenic Pathway in Premature Baboons. Lisa McGill-Vargas, et al. Endocrinology. 2017 May 1;158(5):1140-1151. PMC5460827, Figure 6

Candidate Homo sapiens genes, from OCR of the figure and alias matching: GSK3B, IRS1, GSK3A, PPARGC1A, PCK2, IRS4, AKT1, AKT3, AKT2, SART3, IRS2
